Pathway figure: Insights into the potential pathogenesis and therapeutic implications of ferroptosis in brain microvascular endothelial cells during stroke
Paper: Insights into the potential pathogenesis and therapeutic implications of ferroptosis in brain microvascular endothelial cells during stroke. Wenxiu Qin, et al. Front Immunol. 2026 Feb 26;17(NA). PMC12979111, F3

Caption: Relationship between Meg3/p53/GPX4 signaling pathway and ferroptosis in BMECs
